One subsystem of Moore2023 - Gloeocapsopsis dulcis model  (BioModels MODEL2303050001), a genome-scale metabolic model of Gloeocapsopsis dulcis: 1 reaction.
The model assigns no subsystems; reactions are grouped by the KEGG pathway of their KEGG reaction, so a group may be only a fragment of its pathway.

1. (S)-Hydroxyhexanoyl-CoA:NAD+ oxidoreductase, EC 1.1.1.211, 1.1.1.35
   NAD + (S)-Hydroxyhexanoyl-CoA ⇌ NADH + H+ + 3-Oxohexanoyl-CoA  (cytosol)

Subsystem: Fatty acid elongation